Rab3a (MGI:MGI:97843)
Organism: Mus musculus
Type: Gene Ontology causal activity model

Annotated activities:
- Rab3a has GTP-dependent protein binding; input Rab3d [PMID 21262767]
- Rab3a acts causally upstream of or within synaptic vesicle exocytosis (occurs in embryo) [PMID 11359932]
- Rab3a acts causally upstream of or within sensory perception of touch [PMID 11359932]
- Rab3a acts causally upstream of or within mitochondrion organization [PMID 11359932]
- Rab3a acts causally upstream of or within regulation of synaptic vesicle fusion to presynaptic active zone membrane (occurs in diaphragm) [PMID 11359932]
- Rab3a acts causally upstream of or within response to electrical stimulus [PMID 11359932]
- Rab3a acts causally upstream of or within axonogenesis (occurs in diaphragm) [PMID 11359932]
- Rab3a acts causally upstream of or within regulation of exocytosis [PMID 12167638]
- Rab3a acts causally upstream of or within lung development (results in development of lung) [PMID 11359932]
- Rab3a acts causally upstream of or within synaptic vesicle maturation (occurs in embryo) [PMID 11359932]
- Rab3a acts causally upstream of or within axonogenesis (occurs in embryo) [PMID 11359932]
- Rab3a acts causally upstream of or within synaptic vesicle maturation (occurs in diaphragm) [PMID 11359932]
- Rab3a acts causally upstream of or within post-embryonic development [PMID 11359932]
- Rab3a acts causally upstream of or within synaptic vesicle exocytosis (occurs in diaphragm) [PMID 11359932]
- Rab3a acts causally upstream of or within respiratory system process [PMID 11359932]
- Rab3a acts causally upstream of or within regulation of synaptic vesicle fusion to presynaptic active zone membrane (occurs in embryo) [PMID 11359932]
- Rab3a acts causally upstream of or within neuromuscular synaptic transmission (occurs in embryo) [PMID 11359932]
- Rab3a acts causally upstream of or within maintenance of presynaptic active zone structure [PMID 11359932]
- Rab3a has protein binding; input Rph3al [PMID 12578829]
- Rab3a has protein binding; input Rims2 [PMID 11056535]
Other statements:
- Rab3a (located in acrosomal vesicle (part of sperm)) [PMID 21128978]
- Rab3a (located in endosome (part of liver)) [PMID 11182090]
- Rab3a (located in synaptic vesicle) [PMID 12192047]